aldehydo-D-galactose 6-phosphate (cpd31678) in ModelSEED biochemistry

formula C6H11O9P, charge -2, mass 258.121; SMILES O=C[C@H](O)[C@@H](O)[C@@H](O)[C@H](O)COP(=O)([O-])[O-]; InChIKey VFRROHXSMXFLSN-KCDKBNATSA-L

Synonyms: 6-O-phosphonato-D-galactose; aldehydo-D-galactose 6-phosphate dianion

MetaCyc CPD-15984; ChEBI 58255

Formed in:
- H+ [inside] + Galactose [outside] + PTSH-PHOSPHORYLATED [inside] <=> Protein-Histidines [inside] + aldehydo-D-galactose 6-phosphate [inside] (rxn48145)
Consumed in:
- aldehydo-D-galactose 6-phosphate <=> keto-D-tagatose 6-phosphate (rxn48803)